Pathway: 1,6-anhydro-N-acetylmuramate degradation
Organism: Zymomonas mobilis subsp. mobilis (strain ATCC 31821 / ZM4 / CP4)

Class: Amino-sugar metabolism

Member: Anhydro-N-acetylmuramic acid kinase, gene anmK (ZMO1642), UniProt Q5NLZ4, EC 2.7.1.170
  1,6-anhydro-N-acetyl-beta-muramate + ATP + H2O = N-acetyl-D-muramate 6-phosphate + ADP + H(+) [RHEA:24952]
  Function: Catalyzes the specific phosphorylation of 1,6-anhydro-N-acetylmuramic acid (anhMurNAc) with the simultaneous cleavage of the 1,6-anhydro ring, generating MurNAc-6-P. Is required for the utilization of anhMurNAc either imported from the medium or derived from its own cell wall murein, and thus plays a role in cell wall recycling.
  Evidence for the pathway: by sequence model
